The Regulatory Roles of Mitogen-Activated Protein Kinase (MAPK) Pathways in Health and Diabetes: Lessons Learned from the Pancreatic β-Cell.
The Regulatory Roles of Mitogen-Activated Protein Kinase (MAPK) Pathways in Health and Diabetes: Lessons Learned from the Pancreatic β-Cell. Vaibhav Sidarala, et al. Recent Pat Endocr Metab Immune Drug Discov. 2017;10(2):76-84. PMC6685434, F1

Activation of MAPK signaling pathway: The conventional MAPKs ERK1/2, JNK1/2 and p38MAPK are activated in the presence of specific stress stimuli, mediated by their respective upstream MAP3Ks which activate MAP2Ks that in turn phosphorylate and activate their substrate MAPKs. [Modified from Cargnello M, et al. Ref. ]. (The color version of the figure is available in the electronic copy of the article).
